Reactions and enzymes of one metabolic pathway
1. urate + NADH + H+ + dioxygen = (S)-5-hydroxyisourate + NAD+ + H2O
   enzyme: FAD-dependent urate hydroxylase (EC 1.14.13.113)
   note: natural substrates
   ids: MetaCyc RXN-11186
2. (S)-5-hydroxyisourate + H2O = (S)-2-oxo-4-hydroxy-4-carboxy-5-ureidoimidazoline + H+
   enzyme: hydroxyisourate hydrolase (EC 3.5.2.17) [Mus musculus Urah; Escherichia coli K-12 hiuH; Arabidopsis thaliana TTL; Bacillus subtilis subsp. subtilis str. 168 pucM]
   note: natural substrates
   ids: MetaCyc 3.5.2.17-RXN
3. H+ + (S)-2-oxo-4-hydroxy-4-carboxy-5-ureidoimidazoline = (S)-(+)-allantoin + CO2
   enzyme: 2-oxo-4-hydroxy-4-carboxy-5-ureidoimidazoline decarboxylase (EC 4.1.1.97) [Homo sapiens URAD; Mus musculus Urad; Arabidopsis thaliana TTL; Bacillus subtilis subsp. subtilis str. 168 pucL]
   note: natural substrates
   ids: MetaCyc RXN-6201
Gene names in square brackets are Swiss-Prot proteins with that EC number.

Pathway: urate conversion to allantoin II (MetaCyc pathway; reactions matched in BKMS-react)